Curated chemical-gene interactions, Comparative Toxicogenomics Database
Organism: Homo sapiens

The compound results in increased activity of protein:
- IL11 (PMID 30664745)

Compound: oprelvekin (MeSH C105308)
